A KEGG ortholog group

## Diseases
  Neurodevelopmental disorder with microcephaly (H02461)

## Functional classification
  KEGG Orthology (KO) > Brite Hierarchies > Protein families: genetic information processing > Membrane trafficking
  Membrane trafficking > Endosome - Golgi transport > Tethering complex > TRAPP complex II

This ortholog is trafficking protein particle complex subunit 10.
KEGG ortholog K20307
Symbol: TRAPPC10, TRS130

## Genes in model organisms
  Homo sapiens (human): TRAPPC10
  Mus musculus (house mouse): Trappc10
  Drosophila melanogaster (fruit fly): SIDL
  Caenorhabditis elegans (nematode): trpp-10
  Saccharomyces cerevisiae (budding yeast): TRS130
  Arabidopsis thaliana (thale cress): CLUB
  Rattus norvegicus (rat): Trappc10
  Danio rerio (zebrafish): trappc10
  Schizosaccharomyces pombe (fission yeast): trs130
  Oryza sativa japonica (Japanese rice): TRS130

## References
  Yip CK et al. Molecular architecture of the TRAPPII complex and implications for vesicle tethering. Nat Struct Mol Biol 17:1298-304 (2010) PMID:20972447
